Egl nine homolog 1 (gene EGLN1, UniProt Q9GZT9, HMDBP09210, locus 1q42.1); also called HIF-PH2, HIF-prolyl hydroxylase 2, HPH-2, Hypoxia-inducible factor prolyl hydroxylase 2, PHD2, Prolyl hydroxylase domain-containing protein 2, SM-20

Organism: Homo sapiens
Type: enzyme
EC: 1.14.11.29
General function: Involved in oxidoreductase activity
Specific function: Cellular oxygen sensor that catalyzes, under normoxic conditions, the post-translational formation of 4-hydroxyproline in hypoxia-inducible factor (HIF) alpha proteins. Hydroxylates a specific proline found in each of the oxygen-dependent degradation (ODD) domains (N-terminal, NODD, and C-terminal, CODD) of HIF1A. Also hydroxylates HIF2A. Has a preference for the CODD site for both HIF1A and HIF1B. Hydroxylated HIFs are then targeted for proteasomal degradation via the von Hippel-Lindau ubiquitination complex. Under hypoxic conditions, the hydroxylation reaction is attenuated allowing HIFs to escape degradation resulting in their translocation to the nucleus, heterodimerization with HIF1B, and increased expression of hypoxy-inducible genes. EGLN1 is the most important isozyme under normoxia and, through regulating the stability of HIF1, involved in various hypoxia-influenced processes such as angiogenesis in retinal and cardiac functionality.
Domains: 2OG-FeII_Oxy (PF03171), zf-MYND (PF01753), 2OG-FeII_Oxy_3 (PF13640)

Reactions:
Hypoxia-inducible factor-L-proline + Oxoglutaric acid + Oxygen = hypoxia-inducible factor-trans-4-hydroxy-L-proline + Succinic acid + CO(2) (experimental data)

Associated metabolites:
4-Hydroxyproline; L-Proline; Ascorbic acid (PMID 17139284, 17016423); Oxoglutaric acid; Oxygen; Succinic acid

Pathways:
HIF-1 signaling pathway (map04066); Renal cell carcinoma (map05211); The Oncogenic Action of Fumarate (SMP02295); The Oncogenic Action of Succinate (SMP02292)

Gene Ontology:
Biological process: negative regulation of sequence-specific DNA binding transcription factor activity; regulation of transcription from RNA polymerase II promoter in response to hypoxia; cardiac muscle tissue morphogenesis; heart trabecula formation; labyrinthine layer development; oxygen homeostasis; peptidyl-proline hydroxylation to 4-hydroxy-L-proline; regulation of angiogenesis; response to nitric oxide; ventricular septum morphogenesis
Cellular component: nucleus; cytosol
Function: binding; catalytic activity; transition metal ion binding; zinc ion binding; cation binding; metal ion binding; vitamin binding; oxidoreductase activity; oxidoreductase activity, acting on paired donors, with incorporation or reduction of molecular oxygen; iron ion binding; l-ascorbic acid binding; ion binding
Molecular function: iron ion binding; zinc ion binding; peptidyl-proline 4-dioxygenase activity; L-ascorbic acid binding; oxidoreductase activity, acting on single donors with incorporation of molecular oxygen, incorporation of two atoms of oxygen
Process: oxidation reduction; metabolic process

References:
PMID 16710414, PMID 19413330, PMID 17974005, PMID 12351678, PMID 11056053, PMID 11574160, PMID 11595178, PMID 11595184, PMID 12163023, PMID 12670503, PMID 15897452, PMID 16782814, PMID 16407130, PMID 17579185